Caption: Pathway regulating metastasis by folate. Rho GTPases anchored in ER membrane through a prenyl group undergo methylation at the C-terminal cysteine by isoprenylcysteine carboxylmethyltransferase enzyme. This process depends on folate, which provides methyl groups (Met) for the reaction through methionine and S-adenosylmethionine biosynthesis. Methylation enables the extraction of GTPases by GDIs from ER membrane and its translocation to plasma membrane upon GTP loading. The GTP/GDP exchange in response to stimuli activates a cascade, which includes subsequent phosphorylation (p) of PAK, LIMK, and cofilin (Cof). The balance between phosphorylated and non-phosphorylated cofilin regulates the reorganization of actin cytoskeleton (G/F-actin cycling) responsible for cellular migration and invasion, key processes in metastasis.
Paper: Rho GTPases RhoA and Rac1 Mediate Effects of Dietary Folate on Metastatic Potential of A549 Cancer Cells through the Control of Cofilin Phosphorylation. Natalia V. Oleinik, et al. J Biol Chem. 2014 Sep 19;289(38):26383-26394. PMC4176232, F7
Pathway figure: Pathway regulating metastasis by folate
